Target: FHIP1B
Organism: Homo sapiens
Identifier: Q8N612
Protein name: FHF complex subunit HOOK-interacting protein 1B

Regulation collected from pathway and interaction resources:
Binding partners, no direction known: AKTIP [HINT, HPRD; PMID 32073997, 33961781, 18799622]; HOOK1 [HINT, HPRD; PMID 32073997, 34882091, 18799622]; RABAC1 [HPRD, SPIKE; PMID 16189514, 17145710]; REEP6 [HPRD, IntAct, SPIKE; PMID 16189514, 25416956, 17145710]; RTN1 [HPRD, SPIKE; PMID 16189514, 17145710]; RTN3 [HPRD, SPIKE; PMID 16189514, 17145710]

Intercellular roles and location: intracellular, transmembrane